MNXR155733: Stearoyl Coenzyme A Desaturase (N-C18:0CoA -> N-C18:1CoA)

Reaction: NADH (MNXM10) + octadecanoyl-CoA (MNXM1104352) + H(+) (MNXM1) + O2 (MNXM735438) = (11Z)-octadecenoyl-CoA (MNXM728520) + NAD(+) (MNXM8) + 2 H2O (WATER)
Mass and charge balanced.
Compounds:
- NADH (MNXM10; chebi:57945), C21H27N7O14P2, charge -2, SMILES NC(=O)C1=CN([C@@H]2O[C@H](COP(=O)([O-])OP(=O)([O-])OC[C@H]3O[C@@H](N4C=NC5=C4N=CN=C5N)[C@H](O)[C@@H]3O)[C@@H](O)[C@H]2O)C=CC1
- octadecanoyl-CoA (MNXM1104352; chebi:57394), C39H66N7O17P3S, charge -4, SMILES CCCCCCCCCCCCCCCCCC(=O)SCCNC(=O)CCNC(=O)[C@H](O)C(C)(C)COP(=O)([O-])OP(=O)([O-])OC[C@H]1O[C@@H](N2C=NC3=C2N=CN=C3N)[C@H](O)[C@@H]1OP(=O)([O-])[O-]
- H(+) (MNXM1; mnx:PROTON), H, charge 1, SMILES [H+]
- O2 (MNXM735438; chebi:15379), O2, charge 0, SMILES O=O
- (11Z)-octadecenoyl-CoA (MNXM728520; chebi:75121), C39H64N7O17P3S, charge -4, SMILES CCCCCC/C=C\CCCCCCCCCC(=O)SCCNC(=O)CCNC(=O)[C@H](O)C(C)(C)COP(=O)([O-])OP(=O)([O-])OC[C@H]1O[C@@H](N2C=NC3=C2N=CN=C3N)[C@H](O)[C@@H]1OP(=O)([O-])[O-]
- NAD(+) (MNXM8; chebi:57540), C21H26N7O14P2, charge -1, SMILES NC(=O)C1=CC=C[N+]([C@@H]2O[C@H](COP(=O)([O-])OP(=O)([O-])OC[C@H]3O[C@@H](N4C=NC5=C4N=CN=C5N)[C@H](O)[C@@H]3O)[C@@H](O)[C@H]2O)=C1
- H2O (WATER; mnx:WATER), H2O, charge 0, SMILES [H]O[H]

The same reaction in each source database:
- BiGG DESAT18_11 (Stearoyl Coenzyme A Desaturase (N-C18:0CoA -> N-C18:1CoA)): 2 H2O H2O + Nicotinamide adenine dinucleotide + 11-Octadecenoyl Coenzyme A = H+ + Nicotinamide adenine dinucleotide - reduced + O2 O2 + Stearoyl-CoA (n-C18:0CoA)
- VMH DESAT18_4: O2 + h + Nicotinamide adenine dinucleotide - reduced + Stearoyl-CoA (n-C18:0CoA) => 2 Water + Nicotinamide adenine dinucleotide + 11-octadecenoylcoa
